iJN678: Hydrogen production
Organism: Synechocystis sp. PCC 6803
1 reaction and 5 genes.

1. Bidirectional [NiFe] Hydrogenase, EC 1.12.1.5, 1.12.1.3
   H+ + NADPH <-> Hydrogen + NADP+  (cytosol)
   Genes: sll1220 and hoxF and hoxU and hoxY and hoxH